Caffeine Metabolism (SMP0063475, PW064437)

Organism: Arabidopsis thaliana
Category: Metabolite Pathway / Metabolic

Reactions and transport:
1. Oxygen + 2 Water + 1,3,7-Trimethyluric acid => Carbon dioxide + Hydrogen peroxide + 3,6,8-Trimethylallantoin; catalysed by uricase (AT2G26230); in Peroxisome
2. Oxygen + 1-Methylxanthine + Water => Hydrogen peroxide + 1-Methyluric acid; catalysed by xanthine dehydrogenase (XDH1); EC 1.17.3.2; in Cytosol
3. Oxygen + Paraxanthine + Water => 1,7-Dimethyluric acid + Hydrogen peroxide; catalysed by xanthine dehydrogenase (XDH1); EC 1.17.3.2; in Cytosol
4. Theobromine + Oxygen + Water => 3,7-Dimethyluric acid + Hydrogen peroxide; catalysed by xanthine dehydrogenase (XDH1); EC 1.17.3.2; in Cytosol
5. Water + Oxygen + 7-Methylxanthine => Hydrogen peroxide + 7-Methyluric acid; catalysed by xanthine dehydrogenase (XDH1); EC 1.17.3.2

Proteins:
uricase (AT2G26230, O04420); xanthine dehydrogenase (XDH1, Q8GUQ8)

Metabolites:
1,3,7-Trimethyluric acid; 1,7-Dimethyluric acid; 1-Methyluric acid; 1-Methylxanthine; 3,6,8-Trimethylallantoin; 3,7-Dimethyluric acid; 7-Methyluric acid; 7-Methylxanthine; Carbon dioxide; Hydrogen peroxide; Oxygen; Paraxanthine; Theobromine; Water

Summary:
Caffeine is compound that originates from plants which is widely consumed worldwide . Though caffeine is not normally found in Arabidopsis thaliana, some independent reactions of the plant caffeine metabolism pathway are still present. With catalyzation by xanthine dehydrogenase, there are four compounds in this pathway that water and oxygen may react with to produce hydrogen peroxide and a different product depending on the compound. In this way, the compounds 1-methylxanthine, paraxanthine, theobromine or 7-methylxanthine may be converted to 1-methyluric acid, 1,7-dimethyluric acid, 3,7-dimethyluric acid or 7-methyluric acid respectively. In addition, in the peroxisome, uricase may catalyze the conversion of 1,3,7-trimethyluric acid, oxygen and water to 3,6,8-trimethylallantoin, carbon dioxide, and hydrogen peroxide.

References:
PMID 17872919, PMID 15941399, PMID 22609920, PMID 14726515, PMID 10617197, PMID 27862469, PMID 14593172